Regulator: ZNF765 (zinc finger protein 765)
Species: Homo sapiens
Database: CollecTRI2
Regulator class: DNA-binding transcription factor
Content: signed links from curated resources and from text mining of abstracts (ExTRI2); counts in brackets are statements of an increase or a decrease

Repressed targets (1):
- IGF2BP2 (insulin like growth factor 2 mRNA binding protein 2): ExTRI2; PMID 32713259
